EC 2.3.1.317: 3-dehydrocarnitine:acetyl-CoA trimethylamine transferase

Other names: 3-dehydrocarnitine cleavage enzyme
Class: Transferases (EC 2.-.-.-) > Acyltransferases (EC 2.3.-.-) > Transferring groups other than amino-acyl groups (EC 2.3.1.-)
Reaction catalysed:
- 3-dehydrocarnitine + acetyl-CoA = N,N,N-trimethylglycyl-CoA + acetoacetate
Rhea reactions: 3-dehydrocarnitine + acetyl-CoA = N,N,N-trimethylglycyl-CoA + acetoacetate (RHEA:47044)
Comments:
- The enzyme, characterized from Pseudomonas aeruginosa and other bacteria, belongs to a class of enzymes known as beta-keto acid cleavage enzymes (BKACE).
- It participates in an L-carnitine degradation pathway.
- cf. EC 2.3.1.247, EC 2.3.1.318, and EC 2.3.1.319.
Cofactors recorded on its proteins: Zn(2+) (2)
Pathways recorded on its proteins:
- Amine and polyamine metabolism; carnitine metabolism (2)

Swiss-Prot proteins (2 in 2 organisms):
- Pseudomonas aeruginosa (strain ATCC 15692 / DSM 22644 / CIP 104116 / JCM 14847 / LMG 12228 / 1C / PRS 101 / PAO1): cdhC (Q9HTH7)
- Rhizobium meliloti (strain 1021) (Ensifer meliloti) (Sinorhizobium meliloti): bcoG (Q92NF6)
